Candidate Homo sapiens genes, from OCR of the figure and alias matching: ALDH2, SIRT3, PGAM5, DUSP1, SIRT1, PARP1, BMAL1, NLRP3, GAS6, AXL

Caption: Role of oxidative stress in sepsis-induced myocardial dysfunction (SIMD). Sepsis induces excessive reactive oxygen species (ROS) production, activation of the NOD-like receptor family pyrin domain-containing 3 (NLRP3) inflammasome, and release of pro-inflammatory cytokines. Peroxynitrite (ONOO−) formation and lipid peroxidation lead to oxidative stress, ferroptosis, and mitochondrial injury. Mitochondrial quality control (MQC), including biogenesis, mitophagy, and the mitochondrial unfolded protein response (UPR), helps maintain mitochondrial homeostasis. Protective pathways involving sirtuin 1 (SIRT1), SIRT3, dual-specificity phosphatase 1 (DUSP1), thioredoxin 1 (Trx-1), and acetaldehyde dehydrogenase 2 (ALDH2) mitigate myocardial damage. PINK1: PTEN-induced kinase 1; Pgam5: phosphoglycerate mutase 5; PARP1: poly(adenosine diphosphate (ADP)-ribose) polymerase 1; Nrf-2: nuclear factor erythroid 2-related factor 2; HO-1: heme oxygenase-1; GAS6: growth arrest-specific 6; LXRα: liver X receptor α; AXL: AXL receptor tyrosine kinase; BMAL1: brain and muscle ARNT-like protein 1
Paper: Role of oxidative stress in sepsis: Mechanisms, pathways, and therapeutic strategies. Xin-Ru Yang, et al. J Pharm Anal. 2026 Apr;16(4). PMC13091083, F2
Pathway figure: Oxidative stress in sepsis-induced myocardial dysfunction (SIMD)
